Candidate Homo sapiens genes, from OCR of the figure and alias matching: BCR, BLNK, CD79A, CD79B, SYK, BTK, LYN
Candidate Mus musculus genes, from OCR of the figure and alias matching: Bcr, Blnk, Cd79a, Cd79b, Syk, Btk, Lyn, Tme

Caption: Targeting BCR signaling attenuates homing, survival, EMDR and MRD of malignant B cells. The BCR is a transmembrane protein located on the outer surface of B cells. It is a heterodimer composed of heavy-chain and light-chain Igs, CD79A and CD79B. Upon ligation by antigen, the immune receptor tyrosine activation motif domains of CD79A and CD79B are phosphorylated by the src-family tyrosine kinase, LYN, and spleen tyrosine kinase, SYK. BCR phosphorylation facilitates recruitment of additional kinases and adapter proteins including Bruton's tyrosine kinase (BTK), B-cell linker (BLNK) and other adapter proteins forming a large protein multimer or signalome. CD79A/CD79B, LYN, SYK, PLCγ2, PI3Ks and BTK comprise the core intrinsic signaling determinants of BCR. The data discussed in this review indicate that the BCR is a central hub for the integration between the extrinsic B-cell microenvironment and the intrinsic signaling pathways, thereby playing a central role in malignant B-cell homing, survival and EMDR. To this end, targeting the BCR pathway will attenuate growth and survival signals emanating from both B-cell intrinsic abnormalities and from the TME. BCR-targeting strategies using SYK inhibitor fosamatinib, the BTK inhibitor ibrutinib and the PI3Kδ inhibitor GS1101/idelalisib revealed that patients with malignant B-cell disorders are particularly sensitive to inhibitors of BCR-associated kinases.
Paper: The B-cell receptor orchestrates environment-mediated lymphoma survival and drug resistance in B-cell malignancies. KH Shain, et al. Oncogene. ;33(32):4107-4113. PMC4669099, F3
Pathway figure: Targeting BCR signaling attenuates homing, survival, EMDR and MRD of malignant B cells
